# HTLV-1 Tax to TGF-beta signaling pathway
KEGG network element N00507, Homo sapiens
Type: Pathogen

Definition:
TAX -| (SMAD2,SMAD3)

Steps:
(1) TAX (tax) inhibits (SMAD2,SMAD3).

Perturbants:
  K21857 (TAX)  tax; HTLV protein Tax-1

Genes:
  SMAD2; SMAD family member 2 (GeneID 4087)
  SMAD3; SMAD family member 3 (GeneID 4088)

Network maps:
  TGFB signaling (nt06507)
  TGFB signaling (cancer) (nt06218)
  Human T-cell leukemia virus 1 (HTLV-1) (nt06160)

Pathways:
  Human T-cell leukemia virus 1 infection (hsa05166)

Diseases:
  Adult T-cell leukemia (H00009)

References:
  Boxus M et al. The HTLV-1 Tax interactome. Retrovirology 5:76 (2008) doi:10.1186/1742-4690-5-76
  Mori N et al. Human T-cell leukemia virus type I oncoprotein Tax represses Smad-dependent transforming growth factor beta signaling through interaction with CREB-binding protein/p300. Blood 97:2137-44 (2001) doi:10.1182/blood.v97.7.2137
